Reaction: H(+) (MNXM1) + NADPH (MNXM738702) + 2 a quinone (MNXM740099) = NADP(+) (MNXM5) + 2 a 1,4-benzosemiquinone (MNXM730657)
Mass and charge balanced.

The same reaction in each source database:
- Rhea: 2 a quinone + NADPH + H(+) = 2 a 1,4-benzosemiquinone + NADP(+)

Names: NADPH:quinone reductase
EC numbers: 1.6.5.5 (NADPH:quinone reductase)
Source identifiers: Rhea 14269
MetaNetX MNXR165656
